Organism: Homo sapiens

Receptors in cell-cell communication lists:
- ABCB1 (ATP-dependent translocase ABCB1): listed by MetaLinksDB; metabolite inhibition; score 767
- ACKR3 (Atypical chemokine receptor 3): listed by MetaLinksDB; metabolite binding; score 267
- ADORA1 (Adenosine receptor A1): listed by MetaLinksDB; metabolite binding; score 267
- ADORA2A (Adenosine receptor A2a): listed by MetaLinksDB; metabolite binding; score 267
- ADORA2B (Adenosine receptor A2b): listed by MetaLinksDB; metabolite binding; score 267
- ADRA1A (Alpha-1A adrenergic receptor): listed by MetaLinksDB; metabolite binding; score 980; metabolite inhibition
- ADRA1B (Alpha-1B adrenergic receptor): listed by MetaLinksDB; metabolite binding; score 976; metabolite inhibition
- ADRA1D (Alpha-1D adrenergic receptor): listed by MetaLinksDB; metabolite binding; score 933
- ADRA2A (Alpha-2A adrenergic receptor): listed by MetaLinksDB; metabolite binding; score 934
- ADRA2C (Alpha-2C adrenergic receptor): listed by MetaLinksDB; metabolite binding; score 940
- ADRB1 (Beta-1 adrenergic receptor): listed by MetaLinksDB; metabolite binding; score 267
- ADRB2 (Beta-2 adrenergic receptor): listed by MetaLinksDB; metabolite binding; score 267
- ADRB3 (Beta-3 adrenergic receptor): listed by MetaLinksDB; metabolite binding; score 267
- AGTR1 (Type-1 angiotensin II receptor): listed by MetaLinksDB; metabolite binding; score 267
- AGTR2 (Type-2 angiotensin II receptor): listed by MetaLinksDB; metabolite binding; score 267
- APLNR (Apelin receptor): listed by MetaLinksDB; metabolite binding; score 267
- AVPR1A (Vasopressin V1a receptor): listed by MetaLinksDB; metabolite binding; score 332
- AVPR1B (Vasopressin V1b receptor): listed by MetaLinksDB; metabolite binding; score 332
- AVPR2 (Vasopressin V2 receptor): listed by MetaLinksDB; metabolite binding; score 332
- BDKRB1 (B1 bradykinin receptor): listed by MetaLinksDB; metabolite binding; score 267
- BRS3 (Bombesin receptor subtype-3): listed by MetaLinksDB; metabolite binding; score 267
- CCKAR (Cholecystokinin receptor type A): listed by MetaLinksDB; metabolite binding; score 267
- CCKBR (Gastrin/cholecystokinin type B receptor): listed by MetaLinksDB; metabolite binding; score 267
- CCR1 (C-C chemokine receptor type 1): listed by MetaLinksDB; metabolite binding; score 267
- CCR3 (C-C chemokine receptor type 3): listed by MetaLinksDB; metabolite binding; score 267
- CCR4 (C-C chemokine receptor type 4): listed by MetaLinksDB; metabolite binding; score 267
- CCR5 (C-C chemokine receptor type 5): listed by MetaLinksDB; metabolite binding; score 267
- CCR9 (C-C chemokine receptor type 9): listed by MetaLinksDB; metabolite binding; score 267
- CHRM1 (Muscarinic acetylcholine receptor M1): listed by MetaLinksDB; metabolite binding; score 940
- CHRM2 (Muscarinic acetylcholine receptor M2): listed by MetaLinksDB; metabolite binding; score 925
- CHRM3 (Muscarinic acetylcholine receptor M3): listed by MetaLinksDB; metabolite binding; score 926
- CHRM4 (Muscarinic acetylcholine receptor M4): listed by MetaLinksDB; metabolite binding; score 939
- CHRM5 (Muscarinic acetylcholine receptor M5): listed by MetaLinksDB; metabolite binding; score 942
- CNR1 (Cannabinoid receptor 1): listed by MetaLinksDB; metabolite binding; score 267
- CNR2 (Cannabinoid receptor 2): listed by MetaLinksDB; metabolite binding; score 267
- CXCR4 (C-X-C chemokine receptor type 4): listed by MetaLinksDB; metabolite binding; score 267
- CXCR6 (C-X-C chemokine receptor type 6): listed by MetaLinksDB; metabolite binding; score 267
- DRD2 (Dopamine receptor D2): listed by MetaLinksDB; metabolite binding; score 991; metabolite inhibition
- DRD3 (Dopamine receptor D3): listed by MetaLinksDB; metabolite binding; score 979; metabolite inhibition
- DRD4 (Dopamine receptor D4): listed by MetaLinksDB; metabolite binding; score 972; metabolite inhibition
- DRD5 (Dopamine receptor D5): listed by MetaLinksDB; metabolite binding; score 961; metabolite inhibition
- EDNRA (Endothelin-1 receptor): listed by MetaLinksDB; metabolite binding; score 267
- EDNRB (Endothelin receptor type B): listed by MetaLinksDB; metabolite binding; score 267
- FFAR4 (Free fatty acid receptor 4): listed by MetaLinksDB; metabolite binding; score 267
- GALR1 (Galanin receptor type 1): listed by MetaLinksDB; metabolite binding; score 267
- GALR2 (Galanin receptor type 2): listed by MetaLinksDB; metabolite binding; score 267
- GALR3 (Galanin receptor type 3): listed by MetaLinksDB; metabolite binding; score 267
- GHSR (Growth hormone secretagogue receptor type 1): listed by MetaLinksDB; metabolite binding; score 267
- GNRHR (Gonadotropin-releasing hormone receptor): listed by MetaLinksDB; metabolite binding; score 267
- GPR119 (Glucose-dependent insulinotropic receptor): listed by MetaLinksDB; metabolite binding; score 267
- GPR12 (G protein-coupled receptor 12): listed by MetaLinksDB; metabolite binding; score 267
- GPR135 (G protein-coupled receptor 135): listed by MetaLinksDB; metabolite binding; score 267
- GPR139 (Probable G protein-coupled receptor 139): listed by MetaLinksDB; metabolite binding; score 267
- GPR142 (G protein-coupled receptor 142): listed by MetaLinksDB; metabolite binding; score 267
- GPR148 (Probable G protein-coupled receptor 148): listed by MetaLinksDB; metabolite binding; score 267
- GPR150 (Probable G protein-coupled receptor 150): listed by MetaLinksDB; metabolite binding; score 267
- GPR151 (G protein-coupled receptor 151): listed by MetaLinksDB; metabolite binding; score 267
- GPR173 (Probable G protein-coupled receptor 173): listed by MetaLinksDB; metabolite binding; score 267
- GPR176 (G protein-coupled receptor 176): listed by MetaLinksDB; metabolite binding; score 267
- GPR19 (Probable G protein-coupled receptor 19): listed by MetaLinksDB; metabolite binding; score 267
- GPR22 (G protein-coupled receptor 22): listed by MetaLinksDB; metabolite binding; score 267
- GPR26 (G protein-coupled receptor 26): listed by MetaLinksDB; metabolite binding; score 267
- GPR27 (Probable G protein-coupled receptor 27): listed by MetaLinksDB; metabolite binding; score 267
- GPR3 (G protein-coupled receptor 3): listed by MetaLinksDB; metabolite binding; score 267
- GPR37 (Prosaposin receptor GPR37): listed by MetaLinksDB; metabolite binding; score 267
- GPR37L1 (G protein-coupled receptor 37-like 1): listed by MetaLinksDB; metabolite binding; score 267
- GPR39 (G protein-coupled receptor 39): listed by MetaLinksDB; metabolite binding; score 267
- GPR45 (Probable G protein-coupled receptor 45): listed by MetaLinksDB; metabolite binding; score 267
- GPR52 (G protein-coupled receptor 52): listed by MetaLinksDB; metabolite binding; score 267
- GPR6 (G protein-coupled receptor 6): listed by MetaLinksDB; metabolite binding; score 267
- GPR61 (G protein-coupled receptor 61): listed by MetaLinksDB; metabolite binding; score 267
- GPR62 (G protein-coupled receptor 62): listed by MetaLinksDB; metabolite binding; score 267
- GPR63 (Probable G protein-coupled receptor 63): listed by MetaLinksDB; metabolite binding; score 267
- GPR65 (G protein-coupled receptor 65): listed by MetaLinksDB; metabolite binding; score 267
- GPR78 (G protein-coupled receptor 78): listed by MetaLinksDB; metabolite binding; score 267
- GPR83 (G protein-coupled receptor 83): listed by MetaLinksDB; metabolite binding; score 267
- GPR84 (G protein-coupled receptor 84): listed by MetaLinksDB; metabolite binding; score 267
- GPR85 (Probable G protein-coupled receptor 85): listed by MetaLinksDB; metabolite binding; score 267
- GPR88 (G protein-coupled receptor 88): listed by MetaLinksDB; metabolite binding; score 267
- GRPR (Gastrin-releasing peptide receptor): listed by MetaLinksDB; metabolite binding; score 267
- HCRTR1 (Orexin/Hypocretin receptor type 1): listed by MetaLinksDB; metabolite binding; score 267
- HCRTR2 (Orexin receptor type 2): listed by MetaLinksDB; metabolite binding; score 267
- HRH1 (Histamine H1 receptor): listed by MetaLinksDB; metabolite binding; score 978; metabolite inhibition
- HRH2 (Histamine H2 receptor): listed by MetaLinksDB; metabolite binding; score 914
- HRH3 (Histamine H3 receptor): listed by MetaLinksDB; metabolite binding; score 336
- HRH4 (Histamine H4 receptor): listed by MetaLinksDB; metabolite binding; score 920
- HTR1A (5-hydroxytryptamine receptor 1A): listed by MetaLinksDB; metabolite binding; score 947; metabolite inhibition
- HTR1B (5-hydroxytryptamine receptor 1B): listed by MetaLinksDB; metabolite binding; score 333
- HTR1E (5-hydroxytryptamine receptor 1E): listed by MetaLinksDB; metabolite binding; score 906
- HTR1F (5-hydroxytryptamine receptor 1F): listed by MetaLinksDB; metabolite binding; score 389
- HTR2B (5-hydroxytryptamine receptor 2B): listed by MetaLinksDB; metabolite binding; score 816
- HTR2C (5-hydroxytryptamine receptor 2C): listed by MetaLinksDB; metabolite binding; score 974
- HTR4 (5-hydroxytryptamine receptor 4): listed by MetaLinksDB; metabolite binding; score 365
- HTR5A (5-hydroxytryptamine receptor 5A): listed by MetaLinksDB; metabolite binding; score 608
- HTR6 (5-hydroxytryptamine receptor 6): listed by MetaLinksDB; metabolite binding; score 971
- HTR7 (5-hydroxytryptamine receptor 7): listed by MetaLinksDB; metabolite binding; score 972
- KCNH2 (Voltage-gated inwardly rectifying potassium channel KCNH2): listed by MetaLinksDB; metabolite inhibition; score 853
- KISS1R (KiSS-1 receptor): listed by MetaLinksDB; metabolite binding; score 267
- LPAR1 (Lysophosphatidic acid receptor 1): listed by MetaLinksDB; metabolite binding; score 267
- LPAR2 (Lysophosphatidic acid receptor 2): listed by MetaLinksDB; metabolite binding; score 267
- LPAR3 (Lysophosphatidic acid receptor 3): listed by MetaLinksDB; metabolite binding; score 267
- LTB4R (Leukotriene B4 receptor 1): listed by MetaLinksDB; metabolite binding; score 267
- LTB4R2 (Leukotriene B4 receptor 2): listed by MetaLinksDB; metabolite binding; score 267
- MC1R (Melanocyte-stimulating hormone receptor): listed by MetaLinksDB; metabolite binding; score 267
- MC2R (Adrenocorticotropic hormone receptor): listed by MetaLinksDB; metabolite binding; score 267
- MC3R (Melanocortin receptor 3): listed by MetaLinksDB; metabolite binding; score 315
- MC4R (Melanocortin receptor 4): listed by MetaLinksDB; metabolite binding; score 317
- MC5R (Melanocortin receptor 5): listed by MetaLinksDB; metabolite binding; score 324
- MCHR1 (Melanin-concentrating hormone receptor 1): listed by MetaLinksDB; metabolite binding; score 267
- MCHR2 (Melanin-concentrating hormone receptor 2): listed by MetaLinksDB; metabolite binding; score 267
- MLNR (Motilin receptor): listed by MetaLinksDB; metabolite binding; score 325
- NMBR (Neuromedin-B receptor): listed by MetaLinksDB; metabolite binding; score 267
- NMUR1 (Neuromedin-U receptor 1): listed by MetaLinksDB; metabolite binding; score 267
- NMUR2 (Neuromedin-U receptor 2): listed by MetaLinksDB; metabolite binding; score 267
- NPBWR2 (Neuropeptides B/W receptor type 2): listed by MetaLinksDB; metabolite binding; score 267
- NPFFR1 (Neuropeptide FF receptor 1): listed by MetaLinksDB; metabolite binding; score 267
- NPFFR2 (Neuropeptide FF receptor 2): listed by MetaLinksDB; metabolite binding; score 267
- NPSR1 (Neuropeptide S receptor): listed by MetaLinksDB; metabolite binding; score 267
- NPY1R (Neuropeptide Y receptor type 1): listed by MetaLinksDB; metabolite binding; score 267
- NPY2R (Neuropeptide Y receptor type 2): listed by MetaLinksDB; metabolite binding; score 267
- NPY4R (Neuropeptide Y receptor type 4): listed by MetaLinksDB; metabolite binding; score 267
- NPY5R (Neuropeptide Y receptor type 5): listed by MetaLinksDB; metabolite binding; score 267
- NTSR1 (Neurotensin receptor type 1): listed by MetaLinksDB; metabolite binding; score 267
- NTSR2 (Neurotensin receptor type 2): listed by MetaLinksDB; metabolite binding; score 267
- OPN1LW (Long-wave-sensitive opsin 1): listed by MetaLinksDB; metabolite binding; score 267
- OPN1SW (Short-wave-sensitive opsin 1): listed by MetaLinksDB; metabolite binding; score 267
- OPN3 (Opsin-3): listed by MetaLinksDB; metabolite binding; score 267
- OPN4 (Melanopsin): listed by MetaLinksDB; metabolite binding; score 267
- OPN5 (Opsin-5): listed by MetaLinksDB; metabolite binding; score 267
- OPRD1 (Delta-type opioid receptor): listed by MetaLinksDB; metabolite binding; score 315
- OPRK1 (Kappa-type opioid receptor): listed by MetaLinksDB; metabolite binding; score 320
- OPRL1 (Nociceptin receptor): listed by MetaLinksDB; metabolite binding; score 267
- OPRM1 (Mu-type opioid receptor): listed by MetaLinksDB; metabolite binding; score 318
- OXTR (Oxytocin receptor): listed by MetaLinksDB; metabolite binding; score 267
- PRLHR (Prolactin-releasing peptide receptor): listed by MetaLinksDB; metabolite binding; score 267
- PROKR1 (Prokineticin receptor 1): listed by MetaLinksDB; metabolite binding; score 267
- PROKR2 (Prokineticin receptor 2): listed by MetaLinksDB; metabolite binding; score 267
- PTGDR (Prostaglandin D2 receptor): listed by MetaLinksDB; metabolite binding; score 267
- PTGER1 (Prostaglandin E2 receptor EP1 subtype): listed by MetaLinksDB; metabolite binding; score 267
- PTGER2 (Prostaglandin E2 receptor EP2 subtype): listed by MetaLinksDB; metabolite binding; score 267
- PTGER3 (Prostaglandin E2 receptor EP3 subtype): listed by MetaLinksDB; metabolite binding; score 267
- PTGER4 (Prostaglandin E2 receptor EP4 subtype): listed by MetaLinksDB; metabolite binding; score 267
- PTGFR (Prostaglandin F2-alpha receptor): listed by MetaLinksDB; metabolite binding; score 267
- PTGIR (Prostacyclin receptor): listed by MetaLinksDB; metabolite binding; score 267
- QRFPR (Pyroglutamylated RF-amide peptide receptor): listed by MetaLinksDB; metabolite binding; score 267
- RHO (Rhodopsin): listed by MetaLinksDB; metabolite binding; score 267
- RXFP3 (Relaxin-3 receptor 1): listed by MetaLinksDB; metabolite binding; score 267
- RXFP4 (Relaxin-3 receptor 2): listed by MetaLinksDB; metabolite binding; score 267
- SSTR1 (Somatostatin receptor type 1): listed by MetaLinksDB; metabolite binding; score 267
- SSTR2 (Somatostatin receptor type 2): listed by MetaLinksDB; metabolite binding; score 267
- SSTR4 (Somatostatin receptor type 4): listed by MetaLinksDB; metabolite binding; score 267
- SSTR5 (Somatostatin receptor type 5): listed by MetaLinksDB; metabolite binding; score 267
- TAAR1 (Trace amine-associated receptor 1): listed by MetaLinksDB; metabolite binding; score 267
- TAAR2 (Trace amine-associated receptor 2): listed by MetaLinksDB; metabolite binding; score 267
- TAAR5 (Trace amine-associated receptor 5): listed by MetaLinksDB; metabolite binding; score 267
- TAAR6 (Trace amine-associated receptor 6): listed by MetaLinksDB; metabolite binding; score 267
- TAAR8 (Trace amine-associated receptor 8): listed by MetaLinksDB; metabolite binding; score 267
- TBXA2R (Thromboxane A2 receptor): listed by MetaLinksDB; metabolite binding; score 267
- TRHR (Thyrotropin-releasing hormone receptor): listed by MetaLinksDB; metabolite binding; score 267
- UTS2R (Urotensin-2 receptor): listed by MetaLinksDB; metabolite binding; score 267

Ligand: Chlorpromazine